UDP-N-acetyl-alpha-D-glucosamine biosynthesis in Sulfurisphaera tokodaii (strain DSM 16993 / JCM 10545 / NBRC 100140 / 7) (Sulfolobus tokodaii)

Class: Nucleotide-sugar biosynthesis

Sub-pathway: N-acetyl-alpha-D-glucosamine 1-phosphate from alpha-D-glucosamine 6-phosphate (route II)
Step 2 of 2: Bifunctional sugar-1-phosphate nucleotidylyltransferase/acetyltransferase, gene STK_04520, UniProt Q975F9, EC 2.7.7.24, 2.7.7.9, 2.7.7.83, 2.7.7.23, 2.3.1.276, 2.3.1.157
  dTTP + alpha-D-glucose 1-phosphate + H(+) = dTDP-alpha-D-glucose + diphosphate [RHEA:15225] PMID:15598657
  alpha-D-glucose 1-phosphate + UTP + H(+) = UDP-alpha-D-glucose + diphosphate [RHEA:19889] PMID:27864169, PMID:30291121
  N-acetyl-alpha-D-galactosamine 1-phosphate + UTP + H(+) = UDP-N-acetyl-alpha-D-galactosamine + diphosphate [RHEA:34363] PMID:20400541
  N-acetyl-alpha-D-glucosamine 1-phosphate + UTP + H(+) = UDP-N-acetyl-alpha-D-glucosamine + diphosphate [RHEA:13509] PMID:15598657, PMID:20400541, PMID:25567746, PMID:27864169, PMID:30291121
  alpha-D-galactosamine 1-phosphate + acetyl-CoA = N-acetyl-alpha-D-galactosamine 1-phosphate + CoA + H(+) [RHEA:17169] PMID:20400541, PMID:25567746
  alpha-D-glucosamine 1-phosphate + acetyl-CoA = N-acetyl-alpha-D-glucosamine 1-phosphate + CoA + H(+) [RHEA:13725] PMID:20400541, PMID:25567746
  Cofactors: Co(2+), Mn(2+)
  Regulation: GlcN-1-P acetyltransferase activity is inhibited by divalent cations. GalN-1-P acetyltransferase activity is enhanced by Co(2+), Mg(2+) and Ca(2+), but inhibited by Zn(2+) or Mn(2+).
  Evidence for the pathway: experimental (PMID:20400541)

Sub-pathway: UDP-N-acetyl-alpha-D-glucosamine from N-acetyl-alpha-D-glucosamine 1-phosphate
Step 1 of 1: Bifunctional sugar-1-phosphate nucleotidylyltransferase/acetyltransferase, gene STK_04520, UniProt Q975F9, EC 2.7.7.24, 2.7.7.9, 2.7.7.83, 2.7.7.23, 2.3.1.276, 2.3.1.157
  dTTP + alpha-D-glucose 1-phosphate + H(+) = dTDP-alpha-D-glucose + diphosphate [RHEA:15225] PMID:15598657
  alpha-D-glucose 1-phosphate + UTP + H(+) = UDP-alpha-D-glucose + diphosphate [RHEA:19889] PMID:27864169, PMID:30291121
  N-acetyl-alpha-D-galactosamine 1-phosphate + UTP + H(+) = UDP-N-acetyl-alpha-D-galactosamine + diphosphate [RHEA:34363] PMID:20400541
  N-acetyl-alpha-D-glucosamine 1-phosphate + UTP + H(+) = UDP-N-acetyl-alpha-D-glucosamine + diphosphate [RHEA:13509] PMID:15598657, PMID:20400541, PMID:25567746, PMID:27864169, PMID:30291121
  alpha-D-galactosamine 1-phosphate + acetyl-CoA = N-acetyl-alpha-D-galactosamine 1-phosphate + CoA + H(+) [RHEA:17169] PMID:20400541, PMID:25567746
  alpha-D-glucosamine 1-phosphate + acetyl-CoA = N-acetyl-alpha-D-glucosamine 1-phosphate + CoA + H(+) [RHEA:13725] PMID:20400541, PMID:25567746
  Cofactors: Co(2+), Mn(2+)
  Regulation: GlcN-1-P acetyltransferase activity is inhibited by divalent cations. GalN-1-P acetyltransferase activity is enhanced by Co(2+), Mg(2+) and Ca(2+), but inhibited by Zn(2+) or Mn(2+).
  Function: Bifunctional enzyme involved in the synthesis of UDP-N-acetylglucosamine (UDP-GlcNAc) and UDP-N-acetylgalactosamine (UDP-GalNAc). It has multiple amino-sugar-1-phosphate acetyltransferase activities, including glucosamine-1-phosphate (GlcN-1-P) acetyltransferase and galactosamine-1-phosphate (GalN-1-P) acetyltransferase activities, and multiple sugar-1-phosphate nucleotidylyltransferase activities, including N-acetylglucosamine-1-phosphate (GlcNAc-1-P) uridyltransferase and N-acetylgalactosamine-1-phosphate (GalNAc-1-P) uridyltransferase activities (PubMed:15598657, PubMed:20400541, PubMed:25567746). Also catalyzes the formation of dTDP-glucose from dTTP and glucose-1-phosphate (Glc-1-P), and the reverse reaction, which produces dTTP from dTDP-glucose and diphosphate (PubMed:15598657). Can also catalyze the formation of UDP-glucose from UTP and glucose-1-phosphate (PubMed:27864169, PubMed:30291121).
  Evidence for the pathway: experimental (PMID:20400541)
